1,2-Di-(9Z,12Z,15Z-octadecatrienoyl)-3-(8-(2E,4Z-decadienoyloxy)-5,6-octadienoyl)-sn-glycerol
KEGG compound C13867

## Properties
- Formula: C57H88O8
- Exact mass: 900.6479
- Mol weight: 901.3038

## Classification
- Lipids > GL  Glycerolipids > GL03 Triradylglycerols > GL0305 Estolides

## Cross-references
- PubChem: 854112
- ChEBI: 34041
- 3DMET: B05657
- NIKKAJI: J2.787.055D
